Curated chemical-gene interactions, Comparative Toxicogenomics Database
Organism: Ovis aries

The compound affects the activity of protein:
- LDLR (PMID 15663186)

Compound: Limonene (MeSH D000077222)
